Pathway figure: Membrane asymmetry in neuronal and vascular systems
Paper: Winding through the WNT pathway during cellular development and demise. F. Li, et al. Histol Histopathol. ;21(1):103-124. PMC2247407, F2

Caption: The Wnt-Frizzled signaling pathway employs Akt to regulate an array of vital cellular functions that involve cellular protection, angiogenesis, cardiovascular remodeling, DNA repair, and the maintenance of membrane asymmetry in neuronal and vascular systems. The Wnt-Frizzled signaling pathway employs Akt to impact upon the survival of neurons, endothelial cells, and cardiomyocytes to prevent cellular injury and promote angiogenesis. Through the activation of Akt, microglial activity is modulated to block harmful cytokine release and prevent the phagocytosis of cells “tagged” by cellular phosphatidylserine (PS) membrane exposure. The Wnt-Frizzled signaling pathway function in cardiovascular remodeling that involves regulation of LVH (left ventricular hypertrophy) and reduction in MI (myocardial infarction) and HF (heart failure).
